RAP1GAP (RAP1 GTPase activating protein)
Signalling relations curated in SPIKE. Organism: Homo sapiens.

Interacts with: PFN2 (IP) [PMID 16169070]; YWHAZ [PMID 15161933]; MEX3B (IP) [PMID 16169070]; RAP1B [PMID 18309292]